# PTPN11 mutation
KEGG variant 5781v1, Homo sapiens
Type: Gain of function
Gene: PTPN11  tyrosine-protein phosphatase non-receptor type 11 isoform 1

Variations:
* mutations; OmimVar: 176876

Networks:
* MAPK signaling (nt06526)
* IgSF CAM signaling (nt06546)

Diseases:
* Noonan syndrome (H01738)
* Leopard syndrome (H01984)
* Juvenile myelomonocytic leukemia (H02541)

References:
* Pudewell S et al. Accessory proteins of the RAS-MAPK pathway: moving from the side line to the front line. Commun Biol 4:696 (2021) doi:10.1038/s42003-021-02149-3
* Tartaglia M et al. The molecular genetics of RASopathies: An update on novel disease genes and new disorders. Am J Med Genet C Semin Med Genet 190:425-439 (2022) doi:10.1002/ajmg.c.32012
* Riller Q and Rieux-Laucat F. RASopathies: From germline mutations to somatic and multigenic diseases. Biomed J 44:422-432 (2021) doi:10.1016/j.bj.2021.06.004
* Gupta AK et al. Juvenile myelomonocytic leukemia-A comprehensive review and recent advances in management. Am J Blood Res 11:1-21 (2021)
